TUG-2304
Type: synthetic organic

Targets:
FFA2 receptor [FFAR2] (antagonist; pIC50 8.5; human)
FFA2 receptor [FFAR2] (antagonist; pIC50 8.4; human)